Organism: Vibrionales
Source: RegPrecise 3
Regulator type: Transcription factor
Regulation mode: activator
Genomes: Vibrio parahaemolyticus RIMD 2210633 (1 genes); Vibrio angustum S14 (1 genes)
Most common sites: CTTAGAGTTCACTCTAAC, CTTAGAGTGAACTCTAAC

Regulated gene orthologs, most conserved first:
- pcaC (4-carboxymuconolactone decarboxylase (EC 4.1.1.44)): 2 of 2 genomes (VPA1141, VAS14_13094)

Regulog: NmlR - Vibrionales
Biological process: Carbonyl stress response
Effector: Diamide
Regulator family: MerR
